MNXR130725: HIV-1 retropepsin

Reaction: Met-Gln-Arg-Gly-Asn (MNXM168315) + Thr-Ala-Thr-Ile-Met (MNXM169232) = Thr-Ala-Thr-Ile-Met-Met-Gln-Arg-Gly-Asn (MNXM169233) + H2O (WATER)
Not balanced or not checked.
Compounds:
- Met-Gln-Arg-Gly-Asn (MNXM168315; sabiorkM:26858)
- Thr-Ala-Thr-Ile-Met (MNXM169232; sabiorkM:26859)
- Thr-Ala-Thr-Ile-Met-Met-Gln-Arg-Gly-Asn (MNXM169233; sabiorkM:26860)
- H2O (WATER; mnx:WATER), H2O, charge 0, SMILES [H]O[H]
EC numbers: 3.4.23.16 (HIV-1 retropepsin)

The same reaction in each source database:
- SABIO-RK 11711: H2O + Thr-Ala-Thr-Ile-Met-Met-Gln-Arg-Gly-Asn = Met-Gln-Arg-Gly-Asn + Thr-Ala-Thr-Ile-Met
